Reaction: Carnitine Hydrochloride [side 1] = Carnitine Hydrochloride [side 2]
Mass and charge balanced. Transport between compartments.
Compounds:
- Carnitine Hydrochloride (MNXM497001; seedM:cpd30660)

The same reaction in each source database:
- ModelSEED: Carnitine Hydrochloride [inside] = Carnitine Hydrochloride [outside]

Names: TrnRxn_cpd30660

Source identifiers: ModelSEED rxn39235
MetaNetX MNXR182838
